CTP biosynthesis via de novo pathway in Shewanella halifaxensis (strain HAW-EB4)

Class: Pyrimidine metabolism

Sub-pathway: CTP from UDP
Step 2 of 2: CTP synthase, gene pyrG (Shal_1221), UniProt B0TK03, EC 6.3.4.2
  UTP + L-glutamine + ATP + H2O = CTP + L-glutamate + ADP + phosphate + 2 H(+) [RHEA:26426]
  L-glutamine + H2O = L-glutamate + NH4(+) [RHEA:15889]
  UTP + NH4(+) + ATP = CTP + ADP + phosphate + 2 H(+) [RHEA:16597]
  Regulation: Allosterically activated by GTP, when glutamine is the substrate; GTP has no effect on the reaction when ammonia is the substrate. The allosteric effector GTP functions by stabilizing the protein conformation that binds the tetrahedral intermediate(s) formed during glutamine hydrolysis. Inhibited by the product CTP, via allosteric rather than competitive inhibition.
  Evidence for the pathway: by sequence model
